NAD(P)H oxidase (H2O2-forming)
EC 1.6.3.1
Class: Oxidoreductases > Acting on NADH or NADPH > With oxygen as acceptor
Systematic name: NAD(P)H:oxygen oxidoreductase (H2O2-forming)
Also called: THOX2; ThOX; dual oxidase; p138tox; thyroid NADPH oxidase; thyroid oxidase; thyroid oxidase 2; NADPH oxidase; NAD(P)H:oxygen oxidoreductase; NAD(P)H oxidase

Reaction
- NAD(P)H + H+ + O2 = NAD(P)+ + H2O2

Reactions in KEGG
- NADH + H+ + Oxygen <=> NAD+ + Hydrogen peroxide (R07171)
- NADPH + H+ + Oxygen <=> NADP+ + Hydrogen peroxide (R07172)

Substrates
- NADH; NADPH; H+; O2

Products
- NAD+; NADP+; H2O2

Comment
- Requires FAD, heme and calcium. When calcium is present, this transmembrane glycoprotein generates H2O2 by transfering electrons from intracellular NAD(P)H to extracellular molecular oxygen. The electron bridge within the enzyme contains one molecule of FAD and probably two heme groups. This flavoprotein is expressed at the apical membrane of thyrocytes, and provides H2O2 for the thyroid peroxidase-catalysed biosynthesis of thyroid hormones.

Orthologs
- dual oxidase (DUOX, THOX, K13411): human DUOX2, DUOX1

History
- EC 1.6.3.1 created 2003, modified 2013

References
- Moreno JC et al. Inactivating mutations in the gene for thyroid oxidase 2 (THOX2) and congenital hypothyroidism. N Engl J Med 347:95-102 (2002) PMID:12110737
- De Deken X et al. Characterization of ThOX proteins as components of the thyroid H(2)O(2)-generating system. Exp Cell Res 273:187-96 (2002) PMID:11822874
- De Deken X et al. Cloning of two human thyroid cDNAs encoding new members of the NADPH oxidase family. J Biol Chem 275:23227-33 (2000) PMID:10806195
- Dupuy C et al. Purification of a novel flavoprotein involved in the thyroid NADPH oxidase. Cloning of the porcine and human cdnas. J Biol Chem 274:37265-9 (1999) PMID:10601291
- Leseney AM et al. Biochemical characterization of a Ca2+/NAD(P)H-dependent H2O2 generator in human thyroid tissue. Biochimie 81:373-80 (1999) PMID:10401672
- Dupuy C et al. Mechanism of hydrogen peroxide formation catalyzed by NADPH oxidase in thyroid plasma membrane. J Biol Chem 266:3739-43 (1991) PMID:1995628
